XAGE1A (Homo sapiens): relations recorded in Comparative Toxicogenomics Database

XAGE1A is affected by 5-aza-2'-deoxycytidine [PMID 19531572, 20381863]; aflatoxin B1 [PMID 27153756].